Proposed estrogen degradation pathway in N
Unraveling the 17β-Estradiol Degradation Pathway in Novosphingobium tardaugens NBRC 16725. Juan Ibero, et al. Front Microbiol. 2020;11:588300. PMC7793797, F1

Proposed estrogen degradation pathway in N. tardaugens NBRC 16725. Compound names are indicated with an abbreviation: (E2) estradiol; (E1) estrone; (4-OHE1) 4-hydroxyestrone; (M5) 4-norestrogen-5(10)-en-3-oyl-CoA; (Ie/IIa) 3aα-H-4α-[3′-propanoic acid]-5β-[4′-but-3-enoic acid]-7aβ-methyl-l-indanone; (Id/Ia) 3aα-H-4α-[3′-propanoic acid]-5β-[2'-ketopropyl]-7aβ-methyl-l-indanone; and (HIP) 3aα-H-4α(3′-propanoate)-7a-β-methylhexahydro-1,5-indanedione. Enzyme names are (17β-Hsd) 3β, 17β-hydroxysteroid dehydrogenase; (EdcA) E1 4-hydroxylase; (EdcB) 4-OHE1 4,5-dioxygenase; and (EdcC) meta-cleavage product decarboxylase. The catalytic genes of N. tardaugens are indicated in italics, with the nomenclature EGO55_xxxxx. We indicate in orange the metabolic steps confirmed in our previous study (Ibero et al., ); in green, those genes, enzymes, metabolites, and reactions covered in the present study; in purple, the proposed lateral pathway leading to dead-end products Ie/IIa and Id/Ia; and in black, metabolic steps described in previous studies (Chen et al., ; Wu et al., ). Only metabolites identified through mass spectrum are marked with asterisk, while the rest have been confirmed using NMR or authentic standards. Hypothetical metabolites are boxed in dashed-line squares.
